DNAH5: innate immunity interactions
Curated in InnateDB. Organism: Homo sapiens.

- Complex of 9 interactors (physical association). coimmunoprecipitation, myeloblast, promyelocytic leukemia cell line, PMID 21876773